RHEA:25302: dihydroneopterin triphosphate diphosphatase

Enzyme classification: EC 3.6.1.67, dihydroneopterin triphosphate diphosphatase
Equation: 7,8-dihydroneopterin 3'-triphosphate + H2O = 7,8-dihydroneopterin 3'-phosphate + diphosphate + H(+)
Left side:
- 7,8-dihydroneopterin 3'-triphosphate [7,8-dihydroneopterin 3'-triphosphate(4−)]: CHEBI:58462; formula C9H12N5O13P3, charge -4; SMILES Nc1nc2c(c(=O)[nH]1)N=C([C@H](O)[C@H](O)COP(=O)([O-])OP(=O)([O-])OP(=O)([O-])[O-])CN2
- H2O [water]: CHEBI:15377; formula H2O, charge 0; SMILES O
Right side:
- 7,8-dihydroneopterin 3'-phosphate [7,8-dihydroneopterin 3'-phosphate(2−)]: CHEBI:58762; formula C9H12N5O7P, charge -2; SMILES Nc1nc2c(c(=O)[nH]1)N=C([C@H](O)[C@H](O)COP(=O)([O-])[O-])CN2
- diphosphate [diphosphate(3−)]: CHEBI:33019; formula HO7P2, charge -3; SMILES O=P([O-])([O-])OP(=O)([O-])O
- H(+) [hydron]: CHEBI:15378; formula H, charge 1; SMILES [H+]
Reaction SMILES (left to right): NC1=NC2=C(N=C([C@H](O)[C@H](O)COP(=O)([O-])OP(=O)([O-])OP(=O)([O-])[O-])CN2)C(=O)N1.[H]O[H]>>NC1=NC2=C(N=C([C@H](O)[C@H](O)COP(=O)([O-])[O-])CN2)C(=O)N1.O=P([O-])([O-])OP(=O)([O-])O.[H+]
Status: approved, chemically balanced.
Gene Ontology function: GO:0019177 dihydroneopterin triphosphate pyrophosphohydrolase activity
Cross-references: EcoCyc H2NEOPTERINP3PYROPHOSPHOHYDRO-RXN; MetaCyc H2NEOPTERINP3PYROPHOSPHOHYDRO-RXN; KEGG R04638

Enzymes curated in Swiss-Prot (6 proteins, 6 organisms):
- Arabidopsis thaliana (Mouse-ear cress): NUDT1, Nudix hydrolase 1 (Q9CA40; experimental; PMID:15611104)
- Escherichia coli (strain K12): nudB, Dihydroneopterin triphosphate diphosphatase (P0AFC0; experimental; PMID:8798731)
- Limosilactobacillus reuteri (strain DSM 20016) (Lactobacillus reuteri): folQ3, Dihydroneopterin triphosphate diphosphatase (A5VL09; physiological direction left-to-right; experimental; PMID:38888337)
- Escherichia coli O157:H7: nudB, Dihydroneopterin triphosphate diphosphatase (P0AFC1; by similarity)
- Haemophilus influenzae (strain ATCC 51907 / DSM 11121 / KW20 / Rd): nudB, Dihydroneopterin triphosphate diphosphatase (P44635; by similarity)
- Shigella flexneri: nudB, Dihydroneopterin triphosphate diphosphatase (P0AFC2; by similarity)

Literature: PMID:15611104, PMID:4362677, PMID:8798731, PMID:38888337, PMID:17698004
